Ornithine carbamoyltransferase (gene ARGF, UniProt A7I3W8, HMDBP12574); also called OTCase

Organism: Campylobacter hominis ATCC BAA-381
EC: 2.1.3.3
Specific function: Reversibly catalyzes the transfer of the carbamoyl group from carbamoyl phosphate (CP) to the N(epsilon) atom of ornithine (ORN) to produce L-citrulline.
Domains: OTCace (PF00185), OTCace_N (PF02729)

Pathways:
Arginine biosynthesis (map00220); Biosynthesis of amino acids (map01230); Biosynthesis of secondary metabolites (map01110); L-arginine biosynthesis

Associated metabolites:
Carbamoyl

Gene Ontology:
Biological process: arginine biosynthetic process
Cellular component: cytoplasm
Molecular function: amino acid binding; ornithine carbamoyltransferase activity